# SCML2 (Scm polycomb group protein like 2)

Organism: Homo sapiens
Source: CollecTRI2
Regulator class: candidate transcription cofactor
Content: signed links from curated resources and from text mining of abstracts (ExTRI2); counts in brackets are statements of an increase or a decrease

Activated targets (7):
- CDH2 (cadherin 2): ExTRI2; PMID 34816637
- CDKN1A (cyclin dependent kinase inhibitor 1A): ExTRI2; PMID 37353627
- CHEK1 (checkpoint kinase 1): ExTRI2; PMID 37353627
- CTNNB1 (catenin beta 1): ExTRI2; PMID 34816637
- SNAI1 (snail family transcriptional repressor 1): ExTRI2; PMID 34816637
- VIM (vimentin): ExTRI2; PMID 34816637
- WNT3A (Wnt family member 3A): ExTRI2; PMID 34816637

Repressed targets (1):
- CDH1 (cadherin 1): ExTRI2; PMID 34816637

Targets with no sign in the literature, given a positive sign by the database's default rules (1):
- TP53 (tumor protein p53): ExTRI2; PMID 37353627
